Cyproterone Acetate
Gallus gallus, Comparative Toxicogenomics Database, MeSH D017373

Interactions in context:
- Cyproterone Acetate inhibits the reaction [[6-fluorotestosterone co-treated with Norgestrel] binds to and results in increased activity of AR protein] (PMID 33049310)
- Cyproterone Acetate binds to and results in increased activity of ESR1 protein (PMID 33049310)
